Caption: Proposed D-arabitol pathway in tobacco chloroplasts. ARDH reduces D-ribulose to D-arabitol where D-ribulose is derived by dephosphorylating D-ribulose-5-PO4 in the oxidized pentose pathway. Nevertheless, phosphorylation of D-ribulose-5-PO4 results in D-ribulose-1,5-bisPO4 that enters into Calvin cycle.
Paper: Metabolic engineering of the chloroplast genome reveals that the yeast ArDH gene confers enhanced tolerance to salinity and drought in plants. Muhammad Sarwar Khan, et al. Front Plant Sci. 2015;6:725. PMC4563877, F7
Pathway figure: Proposed D-arabitol pathway in tobacco chloroplasts
